Ortholog: gas vesicle operon resressor
KEGG ortholog K23307
Symbol: gvpD
